AMP biosynthesis via de novo pathway in Caulobacter vibrioides (strain ATCC 19089 / CIP 103742 / CB 15) (Caulobacter crescentus)

Class: Purine metabolism

Sub-pathway: AMP from IMP
Step 1 of 2: Adenylosuccinate synthetase, gene purA (CC_3103), UniProt Q9A3U9, EC 6.3.4.4
  IMP + L-aspartate + GTP = N(6)-(1,2-dicarboxyethyl)-AMP + GDP + phosphate + 2 H(+) [RHEA:15753]
  Cofactors: Mg(2+)
  Location: Cytoplasm
  Evidence for the pathway: by sequence model
